Organism: Geobacillus thermodenitrificans (strain NG80-2)

Sub-pathway: 1-deoxy-D-xylulose 5-phosphate from D-glyceraldehyde 3-phosphate and pyruvate
Step 1 of 1: 1-deoxy-D-xylulose-5-phosphate synthase, gene dxs (GTNG_2322), UniProt A4IQR7, EC 2.2.1.7
  D-glyceraldehyde 3-phosphate + pyruvate + H(+) = 1-deoxy-D-xylulose 5-phosphate + CO2 [RHEA:12605]
  Cofactors: Mg(2+), thiamine diphosphate
  Evidence for the pathway: by sequence model

Pathway: 1-deoxy-D-xylulose 5-phosphate biosynthesis (metabolic intermediate biosynthesis) in Geobacillus thermodenitrificans (strain NG80-2).
